Mersacidin biosynthesis in Bacillus sp. (strain HIL-Y85/54728)

Class: Antibiotic biosynthesis

Member: Mersacidin decarboxylase, gene mrsD, UniProt Q9RC23, EC 4.1.1.-
  Cofactors: FAD
  Function: Catalyzes the oxidative decarboxylation of the C-terminal cysteine residue of mersacidin to an aminoenethiol residue.
